Possible Homo sapiens genes, matched automatically to the figure's text: FZD4, NMUR1, LPAR3, LGR6, MRGPRX3, MRGPRX4, GPR151, OXER1, GPRC6A, MRGPRX1, VN1R17P, GPR166P, GRM1, GRM2, GRM3, GRM4, GRM5, GRM6, GRM7, GRM8, CASR, GABBR1, GABBR2, GPR156, GPR158, GPR179, GPRC5A, GPRC5B, GPRC5C, GPRC5D, NFKB1, SETD2, PRRT2, PRKCA, PRKCB, PRKCD, PRKCE, PRKCG, PRKCH, PRKCI, PRKCQ, PRKCZ, PRKD3, DECR1, G6PD, UBL4A, CXCL10, CXCL11, CXCL12, CXCL13, CXCL14, CXCL9, PF4, CXCL1, CXCL2, CXCL3, CXCL5, CXCL6, CXCL8, PPBP, ACACB, BCL2A1

Caption: A schematic representation showing the alterations in carbohydrate metabolites’ metabolic pathways amid ARDS. During ARDS, the metabolic pathways encompassing carbohydrates, such as glucose and lactate, undergo transformative changes. This diagram tentatively demonstrates that perturbations in glucose and lactate concentrations instigate a cascade of intermediate receptor regulation, notably GPCR and PKC, affecting downstream signaling molecules. Concurrently, the disruption in energy metabolism precipitates ROS generation and free radicals, which consequently inflict DNA damage and instigate inflammation. For further information, refer to the main text
Paper: Metabolic Regulation in Acute Respiratory Distress Syndrome: Implications for Inflammation and Oxidative Stress. Lixia Yue, et al. Int J Chron Obstruct Pulmon Dis. 2025;20(NA). PMC11846517, F1
Pathway figure: Schematic representation showing the alterations in carbohydrate metabolites’ metabolic pathways amid ARDS
